Reaction: adenosine 3',5'-bisphosphate + H(+) + an 11-sulfojasmonate = 3'-phosphoadenylyl sulfate + an 11-hydroxyjasmonate
Mass and charge balanced.
Compounds:
- adenosine 3',5'-bisphosphate (MNXM1103458; chebi:58343), C10H11N5O10P2, charge -4, SMILES NC1=NC=NC2=C1N=CN2[C@@H]1O[C@H](COP(=O)([O-])[O-])[C@@H](OP(=O)([O-])[O-])[C@H]1O
- H(+) (MNXM1; mnx:PROTON), H, charge 1, SMILES [H+]
- an 11-sulfojasmonate (MNXM731454; chebi:136813), C12H16O7S, charge -2, SMILES CC(/C=C\CC1C(=O)CCC1CC(=O)[O-])OS(=O)(=O)[O-]
- 3'-phosphoadenylyl sulfate (MNXM1104555; chebi:58339), C10H11N5O13P2S, charge -4, SMILES NC1=NC=NC2=C1N=CN2[C@@H]1O[C@H](COP(=O)([O-])OS(=O)(=O)[O-])[C@@H](OP(=O)([O-])[O-])[C@H]1O
- an 11-hydroxyjasmonate (MNXM9669; chebi:136812), C12H17O4, charge -1, SMILES CC(O)/C=C\CC1C(=O)CCC1CC(=O)[O-]

The same reaction in each source database:
- MetaCyc: 3'-phosphoadenylyl-sulfate + an 11-hydroxyjasmonate => adenosine 3',5'-bisphosphate + an 11-hydroxyjasmonate sulfate + H+
- Rhea: an 11-hydroxyjasmonate + 3'-phosphoadenylyl sulfate = an 11-sulfojasmonate + adenosine 3',5'-bisphosphate + H(+)
- ModelSEED: 3-phosphoadenylylsulfate + 11-Hydroxyjasmonates = Adenosine 3-5-bisphosphate + H+ + CPD-11256

Names: RXN-10453.c; hydroxyjasmonate sulfotransferase
EC numbers: 2.8.2.-; 2.8.2.39 (hydroxyjasmonate sulfotransferase)
Source identifiers: MetaCyc RXN-10453, Rhea 52732, ModelSEED rxn20926
MetaNetX MNXR151189
